Curated chemical-gene interactions, Comparative Toxicogenomics Database
Organism: organism not stated

Interactions in context:
- the compound binds to and results in increased activity of NPY1R protein (PMID 18809749)

Compound: neuropeptide Y, Leu(31)-Pro(34)- (MeSH C062259)
